unm_swuv15b (ZFIN:ZDB-GENE-150729-16)
GO-CAM causal activity model. Organism: Danio rerio.

Annotated activities:
- ZDB-GENE-150729-16 acts causally upstream of or within liver development [PMID 25824031]
- ZDB-GENE-150729-16 acts causally upstream of or within digestive tract development [PMID 25824031]